One subsystem of Dikicioglu2018 - Genome-scale metabolic model of Saccharomyces cerevisiae including comprehensive iron metabolism network (BioModels MODEL1709260000), a genome-scale metabolic model of Saccharomyces cerevisiae S288C: 36 reactions and 31 genes.
The model assigns no subsystems; reactions are grouped by the KEGG pathway of their KEGG reaction, so a group may be only a fragment of its pathway.

1. 5'-nucleotidase (CMP)
   CMP + H2O => cytidine + phosphate  (cytoplasm)
   Genes: PHM8 [YER037W] or SDT1 [YGL224C]
   Evidence: PMID 11934891, 23670538
   KEGG R00511

2. cytidine kinase (GTP)
   cytidine + GTP => CMP + GDP + H+  (cytoplasm)
   Genes: URK1 [YNR012W]
   KEGG R00517

3. carbamoyl-phosphate synthase (glutamine-hydrolysing)
   2 ATP + bicarbonate + H2O + L-glutamine => 2 ADP + carbamoyl phosphate + 2 H+ + L-glutamate + phosphate  (cytoplasm)
   Genes: URA2 [YJL130C] or (CPA2 [YJR109C] and CPA1 [YOR303W])
   KEGG R00575

4. aspartate carbamoyltransferase
   carbamoyl phosphate + L-aspartate => H+ + N-carbamoyl-L-aspartate + phosphate  (cytoplasm)
   Genes: URA2 [YJL130C]
   KEGG R01397

5. dihydroorotase
   (S)-dihydroorotate + H2O <=> H+ + N-carbamoyl-L-aspartate  (cytoplasm)
   Genes: URA4 [YLR420W]
   Evidence: PMID 2897615
   KEGG R01993

6. dihydoorotic acid dehydrogenase
   (S)-dihydroorotate + fumarate => orotate + succinate  (cytoplasm)
   Genes: URA1 [YKL216W]
   Evidence: PMID 1409592
   KEGG R01867

7. orotate phosphoribosyltransferase
   diphosphate + orotidine 5'-(dihydrogen phosphate) <=> orotate + PRPP  (cytoplasm)
   Genes: URA5 [YML106W] or URA10 [YMR271C]
   KEGG R01870

8. uracil phosphoribosyltransferase
   PRPP + uracil => diphosphate + UMP  (cytoplasm)
   Genes: FUR1 [YHR128W]
   KEGG R00966

9. 5'-nucleotidase (UMP)
   H2O + UMP => phosphate + uridine  (cytoplasm)
   Genes: PHM8 [YER037W] or SDT1 [YGL224C]
   Evidence: PMID 11934891, 23670538
   KEGG R00963

10. uridine kinase (ATP:uridine)
   ATP + uridine => ADP + H+ + UMP  (cytoplasm)
   Genes: URK1 [YNR012W]
   KEGG R00964

11. UMP kinase
   ATP + UMP => ADP + UDP  (cytoplasm)
   Genes: URA6 [YKL024C]
   KEGG R00158

12. uridine kinase (GTP:uridine)
   GTP + uridine => GDP + H+ + UMP  (cytoplasm)
   Genes: URK1 [YNR012W]
   KEGG R00968

13. nucleoside diphosphatase
   H2O + UDP => H+ + phosphate + UMP  (cytoplasm)
   Genes: YND1 [YER005W]
   Evidence: PMID 10409709
   KEGG R00155

14. nucleoside diphosphatase
   H2O + UDP => H+ + phosphate + UMP  (Golgi)
   Genes: GDA1 [YEL042W]
   KEGG R00155

15. nucleoside-diphosphate kinase (ATP:UDP)
   ATP + UDP => ADP + UTP  (cytoplasm)
   Genes: YNK1 [YKL067W]
   KEGG R00156

16. CTP synthase (glutamine)
   ATP + H2O + L-glutamine + UTP => ADP + CTP + 2 H+ + L-glutamate + phosphate  (cytoplasm)
   Genes: URA7 [YBL039C] or URA8 [YJR103W]
   KEGG R00573

17. nucleoside triphosphatase
   CTP + H2O => CDP + H+ + phosphate  (cytoplasm)
   Genes: YND1 [YER005W]
   KEGG R00569

18. nucleoside diphosphatase
   CDP + H2O => CMP + H+ + phosphate  (cytoplasm)
   Genes: YND1 [YER005W]
   KEGG R00514

19. nucleoside diphosphate kinase
   ATP + CDP => ADP + CTP  (cytoplasm)
   Genes: YNK1 [YKL067W]
   KEGG R00570

20. ribonucleoside-triphosphate reductase (CTP)
   CTP + TRX1 => dCTP + H2O + TRX1 disulphide  (cytoplasm)
   Genes: TRX2 [YGR209C]
   KEGG R02022

21. thioredoxin reductase (NADPH)
   H+ + NADPH + TRX1 disulphide => NADP(+) + TRX1  (cytoplasm)
   Genes: (TRR1 [YDR353W] and TRX2 [YGR209C]) or (TRR1 [YDR353W] and TRX1 [YLR043C]) or TRR1 [YDR353W]
   KEGG R02016

22. ribonucleoside-triphosphate reductase (UTP)
   UTP + TRX1 => dUTP + H2O + TRX1 disulphide  (cytoplasm)
   Genes: TRX2 [YGR209C]
   KEGG R02023

23. dUTP diphosphatase
   dUTP + H2O => diphosphate + dUMP + H+  (cytoplasm)
   Genes: DUT1 [YBR252W]
   KEGG R02100

24. thymidylate synthase
   5,10-methylenetetrahydrofolate + dUMP => dihydrofolic acid + dTMP  (cytoplasm)
   Genes: CDC21 [YOR074C]
   KEGG R02101

25. dTMP kinase
   ATP + dTMP => ADP + dTDP  (cytoplasm)
   Genes: CDC8 [YJR057W]
   KEGG R02094

26. nucleoside diphosphate kinase
   ATP + dTDP => ADP + dTTP  (cytoplasm)
   Genes: YNK1 [YKL067W]
   KEGG R02093

27. uridylate kinase (dUMP)
   ATP + dUMP => ADP + dUDP  (cytoplasm)
   Genes: URA6 [YKL024C]
   KEGG R02098

28. nucleoside diphosphate kinase
   ATP + dUDP <=> ADP + dUTP  (cytoplasm)
   Genes: YNK1 [YKL067W]
   KEGG R02331

29. ribonucleotide reductase
   CDP + TRX1 + 2e-14 ironIII => dCDP + H2O + TRX1 disulphide + 2e-14 ironIII  (cytoplasm)
   Genes: (RNR1 [YER070W] or RNR4 [YGR180C] or RNR3 [YIL066C]) and RNR2 [YJL026W]
   KEGG R02024

30. nucleoside diphosphate kinase
   ATP + dCDP => ADP + dCTP  (cytoplasm)
   Genes: YNK1 [YKL067W]
   KEGG R02326

31. ribonucleotide reductase
   CDP [nucleus] + TRX1 [nucleus] + 2e-14 ironIII [cytoplasm] => dCDP [nucleus] + H2O [nucleus] + TRX1 disulphide [nucleus] + 2e-14 ironIII [cytoplasm]
   Genes: (RNR1 [YER070W] or RNR4 [YGR180C] or RNR3 [YIL066C]) and RNR2 [YJL026W]
   KEGG R02024

32. nucleoside triphosphatase
   H2O + UTP => H+ + phosphate + UDP  (cytoplasm)
   Genes: YND1 [YER005W]
   Evidence: PMID 10409709
   KEGG R00159

33. orotidine-5'-phosphate decarboxylase
   H+ + orotidine 5'-(dihydrogen phosphate) => CO2 + UMP  (cytoplasm)
   Genes: URA3 [YEL021W]
   KEGG R00965

34. thioredoxin reductase (NADPH)
   H+ + NADPH + TRX1 disulphide => NADP(+) + TRX1  (mitochondrion)
   Genes: (TRX3 [YCR083W] and TRR2 [YHR106W]) or (TRX3 [YCR083W] and GLR1 [YPL091W])
   Evidence: PMID 15701801
   KEGG R02016

35. UMP kinase
   ATP + UMP => ADP + UDP  (nucleus)
   Genes: URA6 [YKL024C]
   KEGG R00158

36. uridylate kinase (dUMP)
   ATP + dUMP => ADP + dUDP  (nucleus)
   Genes: URA6 [YKL024C]
   KEGG R02098

Subsystem: Pyrimidine metabolism